(6Z,9Z,12Z,15Z)-octadecatetraenoate + ATP + CoA = (6Z,9Z,12Z,15Z)-octadecatetraenoyl-CoA + AMP + diphosphate
Rhea reaction RHEA:87407

Left side:
- (6Z,9Z,12Z,15Z)-octadecatetraenoate: CHEBI:77222; formula C18H27O2, charge -1; SMILES CC/C=C\C/C=C\C/C=C\C/C=C\CCCCC(=O)[O-]
- ATP [ATP(4−)]: CHEBI:30616; formula C10H12N5O13P3, charge -4; SMILES Nc1ncnc2c1ncn2[C@@H]1O[C@H](COP(=O)([O-])OP(=O)([O-])OP(=O)([O-])[O-])[C@@H](O)[C@H]1O
- CoA [coenzyme A(4−)]: CHEBI:57287; formula C21H32N7O16P3S, charge -4; SMILES CC(C)(COP(=O)([O-])OP(=O)([O-])OC[C@H]1O[C@@H](n2cnc3c(N)ncnc32)[C@H](O)[C@@H]1OP(=O)([O-])[O-])[C@@H](O)C(=O)NCCC(=O)NCCS
Right side:
- (6Z,9Z,12Z,15Z)-octadecatetraenoyl-CoA [(6Z,9Z,12Z,15Z)-octadecatetraenoyl-CoA(4−)]: CHEBI:71489; formula C39H58N7O17P3S, charge -4; SMILES CC/C=C\C/C=C\C/C=C\C/C=C\CCCCC(=O)SCCNC(=O)CCNC(=O)[C@H](O)C(C)(C)COP(=O)([O-])OP(=O)([O-])OC[C@H]1O[C@@H](n2cnc3c(N)ncnc32)[C@H](O)[C@@H]1OP(=O)([O-])[O-]
- AMP [adenosine 5'-monophosphate(2−)]: CHEBI:456215; formula C10H12N5O7P, charge -2; SMILES Nc1ncnc2c1ncn2[C@@H]1O[C@H](COP(=O)([O-])[O-])[C@@H](O)[C@H]1O
- diphosphate [diphosphate(3−)]: CHEBI:33019; formula HO7P2, charge -3; SMILES O=P([O-])([O-])OP(=O)([O-])O
Reaction SMILES (left to right): CC/C=C\C/C=C\C/C=C\C/C=C\CCCCC(=O)[O-].NC1=NC=NC2=C1N=CN2[C@@H]1O[C@H](COP(=O)([O-])OP(=O)([O-])OP(=O)([O-])[O-])[C@@H](O)[C@H]1O.CC(C)(COP(=O)([O-])OP(=O)([O-])OC[C@H]1O[C@@H](N2C=NC3=C2N=CN=C3N)[C@H](O)[C@@H]1OP(=O)([O-])[O-])[C@@H](O)C(=O)NCCC(=O)NCCS>>CC/C=C\C/C=C\C/C=C\C/C=C\CCCCC(=O)SCCNC(=O)CCNC(=O)[C@H](O)C(C)(C)COP(=O)([O-])OP(=O)([O-])OC[C@H]1O[C@@H](N2C=NC3=C2N=CN=C3N)[C@H](O)[C@@H]1OP(=O)([O-])[O-].NC1=NC=NC2=C1N=CN2[C@@H]1O[C@H](COP(=O)([O-])[O-])[C@@H](O)[C@H]1O.O=P([O-])([O-])OP(=O)([O-])O
Status: preliminary, chemically balanced.
Comment: Inferred from experimental evidence on ACSL6 enzymatic activity (PMID:34602568).
Specific form of: a long-chain fatty acid + ATP + CoA = a long-chain fatty acyl-CoA + AMP + diphosphate (RHEA:15421)

Enzymes curated in Swiss-Prot (5 proteins, 5 organisms):
- Bos taurus (Bovine): ACSBG1, Long-chain-fatty-acid--CoA ligase ACSBG1 (Q2KHW5; physiological direction left-to-right; by similarity)
- Homo sapiens (Human): ACSBG1, Long-chain-fatty-acid--CoA ligase ACSBG1 (Q96GR2; physiological direction left-to-right; curator inference; PMID:12975357)
- Macaca fascicularis (Crab-eating macaque) (Cynomolgus monkey): ACSBG1, Long-chain-fatty-acid--CoA ligase ACSBG1 (Q4R4P9; physiological direction left-to-right; by similarity)
- Mus musculus (Mouse): Acsbg1, Long-chain-fatty-acid--CoA ligase ACSBG1 (Q99PU5; physiological direction left-to-right; by similarity)
- Rattus norvegicus (Rat): Acsbg1, Long-chain-fatty-acid--CoA ligase ACSBG1 (Q924N5; physiological direction left-to-right; by similarity)

Literature: PMID:34602568
